PRKCA: pathway-derived functional interactions
Reactome functional interaction network. Organism: Homo sapiens.

PRKCA acts on [activation, catalysis] ADAM17, MARCKS, RAF1.
PRKCA acts on [activation, same complex, same reaction, shared input] CHUK, IKBKB, IKBKG.
PRKCA acts on [activation, same reaction] EGF, HRAS, MAPK3.
PRKCA acts on [activation] ADAM12, ARHGDIA, ATF2, BCAR1, BRAF, CABIN1, CRK, CSK, DECR, ELK1, GNAS, GNGT1, ITGA6, ITGB4, JAK2, MAPK1, NFE2L2, NFKB1, NFKBIA, NOS1, PLD1, PLD2, PPP1R14A, PTK2B, RAB4A, RAC1, RARA, RELA, RHOA, RPS6KB1, RXRA, RXRB, RXRG, SFN, SRC, STAT5A, TBXA2R, YWHAB, YWHAE, YWHAG, YWHAH, YWHAQ, YWHAZ.
PRKCA acts on [catalysis, same complex, same reaction, shared input] KIT.
PRKCA acts on [catalysis] AP2A1, AP2A2, AP2B1, AP2M1, AP2S1, ELAVL1, EMD, GNB5, GRIA1, GRIA2, GRIA3, GRIA4, GRIN1, GRIN2A, GRIN2B, GRIN2C, GRIN2D, GRIN3A, GRIP1, GRIP2, MMP3, NCF1, NCF2, NCF4, PICK1, PIN1, RGS9, RGS9BP, SHC1, SPHK1, STX4, STXBP3.
PRKCA acts on and is inhibited (-) by [activation, inhibition, same complex, same reaction, shared input] SDC4.
PRKCA inhibits (-) [inhibition] CALM3.
PRKCA is acted on by [activation] HER2, MAPKAP1, MLST8, MTOR, NRG2, NRG3, NRG4, PDK2, PRR5, RICTOR.
PRKCA is acted on by [catalysis] CHRM1, CHRM2, CHRM3, CHRM4, CHRM5, PDPK1, RIPK1, TRADD, TRAF2.
PRKCA is functionally linked, without direction, to [catalysis, inhibition] GRK2.
PRKCA is functionally linked, without direction, to [same complex, shared input] AKAP5, ARTN, GDNF, GFRA1, GFRA2, GFRA3, GFRA4, NRTN, PSPN, RET, ROBO2, ROBO3.
PRKCA is functionally linked, without direction, to [same reaction] EGFR, ERC1, FN1, ITGA5, ITGB1, KITLG, KRAS, NRAS, PRKG1.